Reaction: NADH + H+ + Phenylglyoxal <-> NAD+ + 2-Hydroxyacetophenone (SABIO-RK)
MetaNetX Reaction: MNXR129453

Bos taurus: prostaglandin-F synthase (EC 1.1.1.188), AKR1C3 (P52897). Source: Purification and characterization of prostaglandin F synthase from bovine liver (PMID 1605628).
  NADH + H+ + Phenylglyoxal => NAD+ + 2-Hydroxyacetophenone; tissue liver; rate law Michaelis-Menten; pH 6.5, 37 °C; Vmax 1.013e-05 mol s^-1 g^-1, concentration(Phenylglyoxal) 0.001 M, Km(NADH) 0.001 M